Drug: Oxycinchophen (INN)
KEGG drug D07271

## Properties
  Formula: C16H11NO3
  Exact mass: 265.0739
  Mol weight: 265.26

## Efficacy
  Antirheumatic

## Classification
  Anatomical Therapeutic Chemical (ATC) classification > M MUSCULO-SKELETAL SYSTEM > M01 ANTIINFLAMMATORY AND ANTIRHEUMATIC PRODUCTS > M01C SPECIFIC ANTIRHEUMATIC AGENTS > M01CA Quinolines > M01CA03 Oxycinchophen

## Comment
  Quinoline derivative
  ATC code: M01CA03

## Cross-references
  CAS: 485-89-2
  PubChem: 51091609
  LigandBox: D07271
  J-GLOBAL: J10.586D
